ochratoxin A biosynthetic gene cluster from Penicillium nordicum (MIBiG BGC0001030)

Organism: Penicillium nordicum (NCBI taxon 229535)
Biosynthetic class: NRPS, Type I; PKS
Locus: MG701895.1
Annotation: completeness unknown, quality questionable.

Compounds
- ochratoxin A: C20H18ClNO6, 403.0823 Da; SMILES [H][C@@](CC1=CC=CC=C1)(NC(=O)C1=C(O)C2=C(C[C@@]([H])(C)OC2=O)C(Cl)=C1)C(O)=O; bioactivity: cytotoxic at 21.9 micromolar, antibacterial at 20.0 µg/mL; database ids pubchem:442530, npatlas:NPA016066

Genes, in cluster order
- AUS29491.1 (492 aa, - strand): halogenase. predicted role: biosynthetic, additional; domains Trp_halogenase
- AUS29492.1 (238 aa, - strand): bZIP transcription factor
- AUS29493.1 (514 aa, + strand): cytochrome P450 monooxygenase. predicted role: biosynthetic, additional; domains p450
- AUS29494.1 (1880 aa, + strand): non-ribosomal peptide synthetase. predicted role: biosynthetic; domain order AMP-binding - PCP - Condensation_DCL - AMP-binding
- AUS29495.1 (2538 aa, + strand): polyketide synthase. predicted role: biosynthetic; domain order PKS_KS(Iterative-KS) - PKS_AT - PKS_DH - cMT - PKS_ER - PKS_KR - PKS_PP

References: PMID 16156116, PMID 30054361, PMID 29324288, doi:10.1016/j.fct.2015.11.018, doi:10.1111/j.1439-0442.1998.tb00848.x